minimised relaxin-3 analogue 3
Type: peptide

Targets:
1. RXFP3 [RXFP3] (antagonist, selective; pKi 7.6; human; PMID 22257012)
2. RXFP4 [RXFP4] (antagonist, selective; pIC50 6.6; human; PMID 22257012)